FH (fumarate hydratase)
Signalling relations curated in SPIKE. Organism: Homo sapiens.

- Interacts with: IKBKE (Y2H) [PMID 17145710]; EIF6 (Y2H) [PMID 17145710]; MDH2 (IP) [PMID 16189514]; PRKAB1 (Y2H) [PMID 17145710]